The Anion Channel Tweety (Tweety) Family (TC 1.A.48)
====================================================

Transporter Classification Database family. Class 1: Channels/Pores; subclass 1.A: α-Type Channels. 9 transport systems.

1.A.48.1.1  Tweety maxi-Cl- anion channelAnimals & plantsTweety of Drosophila melanogaster (T08424)
Substrates: chloride
Protein: tty (Q9U6L4) - Protein tweety - Drosophila melanogaster (Fruit fly) - 6 TMS - Cell membrane / Multi-pass membrane protein
PMIDs: 9520435, 10731132, 12537572, 10731138, 8552658
Pfam: PF04906

1.A.48.1.2  TTYH1 maxi-Cl- anion channel
Example: Tweety homologue 1 (TTYH1) of Homo sapiens (Q9H313) [Animals & plants]
Substrates: chloride
Protein: TTYH1 (Q9H313) - Protein tweety homolog 1 - Homo sapiens (Human) - 5 TMS - Cell membrane / Multi-pass membrane protein
OMIM: 605784
PMIDs: 10950931, 15010458, 14702039, 15057824, 15489334, 17116230
Pfam: PF04906

1.A.48.1.3  TTYH2 maxi-Cl- anion channelAnimals & plantsTweety homologue 2 (TTYH2) of Homo sapiens (AAH05168)
Substrates: chloride
Protein: TTYH2 (Q9BSA4) - Protein tweety homolog 2 - Homo sapiens (Human) - 5 TMS - Cell membrane / Multi-pass membrane protein
OMIM: 608855
PMIDs: 11597145, 16625196, 15489334, 14702039, 17974005, 15010458, 17081983, 17569141
Pfam: PF04906

1.A.48.1.4  TTYH3 maxi-Cl- anion channelAnimals & plantsTweety homologue 3 (TTYH3) of Homo sapiens (BAD20190)
Substrates: chloride
Protein: TTYH3 (Q9C0H2) - Protein tweety homolog 3 - Homo sapiens (Human) - 5 TMS - Cell membrane / Multi-pass membrane protein
OMIM: 608919
PMIDs: 15010458, 11214970, 12168954, 14702039, 12853948, 12690205, 15489334, 12693554, 17081983, 18220336, 19159218
Pfam: PF04906

1.A.48.1.5  Protein tweety-2 (Dttyh2)AnimalsCG3638 of Drosophila melanogaster
Substrates: anion
Protein: Motor (Q9W5A5) - Protein movement modulator - Drosophila melanogaster (Fruit fly) - 6 TMS - Cell membrane / Multi-pass membrane protein
PMIDs: 10731132, 12537572, 10731137, 16219661, 18327897
Pfam: PF04906

1.A.48.1.6  Protein tweety -like protein 1 of 609 aas and 6 TMSs.
Example: Tweety of Trichinella sp. T9
Protein: KRX54150.1 - Protein tweety -like protein 1 - Trichinella sp. T9 - 6 TMS

1.A.48.2.1  Tweety homolog of 455 aas and 5 TMSs in a 2 + 2 + 1 TMS arrangement.
Example: TTYH of Globisporangium ultimum (Pythium ultimum)
Protein: K3WTZ9 - Uncharacterized protein - Globisporangium ultimum (strain ATCC 200006 / CBS 805.95 / DAOM BR144) - 5 TMS - Membrane / Multi-pass membrane protein

1.A.48.2.2  Tweety homolog of 590 aas and 2 TMSs.
Example: TTYH of Phytophthora cactorum
Protein: KAF1786581 - KAF1786581.1 Tweety - Phytophthora cactorum - 2 TMS

1.A.48.2.3  Tweety homolog of 401 aas and 1 - 3 TMSs.
Example: Putative Tweety homolog of Globisporangium ultimum (Pythium ultimum)
Protein: XP_008867654.1 - hypothetical protein H310_04890 - Aphanomyces invadans - 1 TMS